MNXR182076: quinone reductase

Reaction: NADH + chlorobiumquinone = 2-methoxy-6-(all-trans-octaprenyl)benzene-1,4-diol + NAD(+)
Not balanced or not checked.
Compounds:
- NADH (MNXM10; chebi:57945), C21H27N7O14P2, charge -2, SMILES NC(=O)C1=CN([C@@H]2O[C@H](COP(=O)([O-])OP(=O)([O-])OC[C@H]3O[C@@H](N4C=NC5=C4N=CN=C5N)[C@H](O)[C@@H]3O)[C@@H](O)[C@H]2O)C=CC1
- chlorobiumquinone (MNXM46418; metacycM:CPD-9611), C47H64O3, charge 0, SMILES CC/C(C)=C/CC/C(C)=C/CC/C(C)=C/CC/C(C)=C/CC/C(C)=C/CC/C(C)=C/CC/C(C)=C/C(=O)C1=C(C)C(=O)C2=CC=CC=C2C1=O
- 2-methoxy-6-(all-trans-octaprenyl)benzene-1,4-diol (MNXM1372539; chebi:60655), C47H72O3, charge 0, SMILES COC1=C(O)C(C/C=C(\C)CC/C=C(\C)CC/C=C(\C)CC/C=C(\C)CC/C=C(\C)CC/C=C(\C)CC/C=C(\C)CCC=C(C)C)=CC(O)=C1
- NAD(+) (MNXM8; chebi:57540), C21H26N7O14P2, charge -1, SMILES NC(=O)C1=CC=C[N+]([C@@H]2O[C@H](COP(=O)([O-])OP(=O)([O-])OC[C@H]3O[C@@H](N4C=NC5=C4N=CN=C5N)[C@H](O)[C@@H]3O)[C@@H](O)[C@H]2O)=C1
EC numbers: 1.6.5.2 (NAD(P)H dehydrogenase (quinone))

The same reaction in each source database:
- ModelSEED rxn36837 (quinone reductase; DT-diaphorase; NAD(P)H dehydrogenase; NAD(P)H dehydrogenase (quinone); NAD(P)H menadione reductase; NAD(P)H-quinone dehydrogenase; NAD(P)H-quinone oxidoreductase; NAD(P)H2 dehydrogenase (quinone); NAD(P)H: (quinone-acceptor)oxidoreductase; NAD(P)H: menadione oxidoreductase; NAD(P)H:(quinone-acceptor) oxidoreductase; NAD(P)H:quinone oxidoreductase; NADH-menadione reductase; NQO1; NQOR-RXN.c.metaexp.CPD-9611_NAD_NADH_OCTAPRENYL-METHOXY-BENZOQUINONE; QR1; dehydrogenase, reduced nicotinamide adenine dinucleotide (phosphate, quinone); diaphorase; flavoprotein NAD(P)H-quinone reductase; menadione oxidoreductase; menadione reductase; naphthoquinone reductase; p-benzoquinone reductase; phylloquinone reductase; reduced NAD(P)H dehydrogenase; reduced nicotinamide-adenine dinucleotide (phosphate) dehydrogenase; viologen accepting pyridine nucleotide oxidoreductase; vitamin K reductase; vitamin-K reductase): NADH + 7 H+ + chlorobiumquinone = NAD + 2-Octaprenyl-6-methoxy-1,4-benzoquinol
- ModelSEED rxn36915 (quinone reductase; DT-diaphorase; NAD(P)H dehydrogenase; NAD(P)H dehydrogenase (quinone); NAD(P)H menadione reductase; NAD(P)H-quinone dehydrogenase; NAD(P)H-quinone oxidoreductase; NAD(P)H2 dehydrogenase (quinone); NAD(P)H: (quinone-acceptor)oxidoreductase; NAD(P)H: menadione oxidoreductase; NAD(P)H:(quinone-acceptor) oxidoreductase; NAD(P)H:quinone oxidoreductase; NADH-menadione reductase; NQO1; NQOR-RXN.d.metaexp.CPD-9611_NAD_NADH_OCTAPRENYL-METHOXY-BENZOQUINONE; QR1; dehydrogenase, reduced nicotinamide adenine dinucleotide (phosphate, quinone); diaphorase; flavoprotein NAD(P)H-quinone reductase; menadione oxidoreductase; menadione reductase; naphthoquinone reductase; p-benzoquinone reductase; phylloquinone reductase; reduced NAD(P)H dehydrogenase; reduced nicotinamide-adenine dinucleotide (phosphate) dehydrogenase; viologen accepting pyridine nucleotide oxidoreductase; vitamin K reductase; vitamin-K reductase): NADH + 7 H+ + chlorobiumquinone = NAD + 2-Octaprenyl-6-methoxy-1,4-benzoquinol
